Choline kinase plays a central role in phospholipid metabolism
Choline kinase alpha—Putting the ChoK-hold on tumor metabolism. Sean P. Arlauckas, et al. Prog Lipid Res. ;63:28-40. PMC5360181, F1

Choline kinase plays a central role in phospholipid metabolism. PtdCho is synthesized in most cells via the Kennedy pathway, where choline (top left) is phosphorylated by choline kinase. DAG is then added via a CTP-mediated two-step mechanism. PtdCho can be metabolized at a variety of cleavage sites by the phospholipase enzymes. The products of both the PtdCho catabolic and anabolic steps have important signaling functions, which can be dysregulated in diseased tissue.
